MNXR157445: Ferripyoverdine complex formation P putida KT2440 specific

Reaction: Ferrypyoverdine P putida KT2440 specific (MNXM1092973) = Pyoverdine P putida specific (MNXM1094078) + Fe(3+) (MNXM1370984)
Not balanced or not checked.

The same reaction in each source database:
- BiGG FE3PYOVDL2 (Ferripyoverdine complex formation P putida KT2440 specific): Ferrypyoverdine  P putida KT2440 specific = Iron (Fe3+) + Pyoverdine  P putida specific
